L-methionine biosynthesis via salvage pathway in Mycobacterium tuberculosis (strain ATCC 25618 / H37Rv)

Class: Amino-acid biosynthesis

Sub-pathway: S-methyl-5-thio-alpha-D-ribose 1-phosphate from S-methyl-5'-thioadenosine (hydrolase route)
Step 1 of 2: 5'-methylthioadenosine/S-adenosylhomocysteine nucleosidase, gene mtnN (Rv0091), UniProt P9WJM3, EC 3.2.2.9
  S-adenosyl-L-homocysteine + H2O = S-(5-deoxy-D-ribos-5-yl)-L-homocysteine + adenine [RHEA:17805]
  S-methyl-5'-thioadenosine + H2O = 5-(methylsulfanyl)-D-ribose + adenine [RHEA:13617]
  5'-deoxyadenosine + H2O => 5-deoxy-D-ribose + adenine [RHEA:29859]
  Function: Catalyzes the irreversible cleavage of the glycosidic bond in both 5'-methylthioadenosine (MTA) and S-adenosylhomocysteine (SAH/AdoHcy) to adenine and the corresponding thioribose, 5'-methylthioribose and S-ribosylhomocysteine, respectively. Also cleaves 5'-deoxyadenosine, a toxic by-product of radical S-adenosylmethionine (SAM) enzymes, into 5-deoxyribose and adenine.
  Evidence for the pathway: by similarity

Sub-pathway: S-methyl-5-thio-alpha-D-ribose 1-phosphate from S-methyl-5'-thioadenosine (phosphorylase route)
Step 1 of 1: S-methyl-5'-thioadenosine phosphorylase, gene mtnP (Rv0535), UniProt O06401, EC 2.4.2.28
  S-methyl-5'-thioadenosine + phosphate = 5-(methylsulfanyl)-alpha-D-ribose 1-phosphate + adenine [RHEA:11852] PMID:22225784
  Regulation: Not inhibited by adenosine, potently inhibited by MT-DADMe-immucillin A.
  Function: Catalyzes the reversible phosphorylation of S-methyl-5'-thioadenosine (MTA) to adenine and 5-methylthioribose-1-phosphate. Involved in the breakdown of MTA, a major by-product of polyamine biosynthesis. Responsible for the first step in the methionine salvage pathway after MTA has been generated from S-adenosylmethionine. Prefers MTA, with 2% activity on adenosine, 0.8% activity on S-adenosyl-L-homocysteine and no activity on other tested nucleosides.
  Evidence for the pathway: by sequence model
